Organism: Saccharomyces cerevisiae S288C
EC: 1.17.4.1
Location: Cytoplasm
General function: Involved in oxidation-reduction process
Specific function: Provides the precursors necessary for DNA synthesis. Catalyzes the biosynthesis of deoxyribonucleotides from the corresponding ribonucleotides

Pathways
Glutathione metabolism (PW002395); Pyrimidine metabolism (PW002469); Glutathione metabolism (ec00480); Purine metabolism (ec00230); Pyrimidine metabolism (ec00240)

Metabolites
Guanosine diphosphate; water; dADP; ADP

Gene Ontology
Component: macromolecular complex; protein complex; ribonucleoside-diphosphate reductase complex
Function: adenyl nucleotide binding; adenyl ribonucleotide binding; ATP binding; oxidoreductase activity; protein binding; oxidoreductase activity, acting on CH or CH2 groups; catalytic activity; oxidoreductase activity, acting on CH or CH2 groups, disulfide as acceptor; ribonucleoside-diphosphate reductase activity; binding; nucleoside binding; purine nucleoside binding
Process: cellular macromolecule metabolic process; oxidation reduction; metabolic process; macromolecule metabolic process; DNA metabolic process; DNA replication

References
PMID 9169870, PMID 2204819, PMID 2199320, PMID 11893751, PMID 14562106, PMID 12732713, PMID 17563356, PMID 18407956

Protein: Ribonucleoside-diphosphate reductase large chain 2 (RNR3, YIL066C, UniProt P21672); also called Ribonucleotide reductase DNA damage-inducible regulatory subunit 2, Ribonucleotide reductase R1 subunit 2, Ribonucleotide reductase large subunit 2